GPR171 a receptor for Big LEN, a neuropeptide regulating feeding behavior. (Human)
Organism: Homo sapiens
Type: Gene Ontology causal activity model
Gene products: GNAI1, GPR171, PCSK1N

Steps, upstream to downstream:
1. neuropeptide activity, enabled by PCSK1N [sequence similarity: GO_REF:0000024]
   input: GPR171 [GO_REF:0000024]
   occurs in: extracellular region [PMID 11742530]
   part of: regulation of feeding behavior [GO_REF:0000024]
   directly positively regulates (+) step 2 (GPR171 G protein-coupled peptide receptor activity) [sequence similarity: GO_REF:0000024]

2. G protein-coupled peptide receptor activity, enabled by GPR171 [sequence similarity: GO_REF:0000024]
   input: GNAI1 [GO_REF:0000024]
   occurs in: plasma membrane (part of hypothalamus) [PMID 24043826]
   part of: adenylate cyclase-inhibiting G protein-coupled receptor signaling pathway (part of regulation of feeding behavior) [GO_REF:0000024]
   directly positively regulates (+) step 3 (GNAI1 G protein activity) [sequence similarity: GO_REF:0000024]

3. G protein activity, enabled by GNAI1 [direct assay: PMID 16204467]
   occurs in: cytoplasmic side of plasma membrane [PMID 17635935]
   part of: adenylate cyclase-inhibiting G protein-coupled receptor signaling pathway [PMID 34239069]